Relations of Homo sapiens SLC5A7 in Recon X, through Pathway Commons
These relations were computed from reaction records, so a cited paper may support only one of the underlying steps.

SLC5A7 catalyses a step that follows the step catalysed by ACHE [PMID 1517212, 1748670, 11027560, 11053835, 11068039, 11283752 and 3 more]; ATP1A1 [PMID 2430951, 2477373, 2559024, 2838329, 8798450, 8833915 and 14 more]; ATP1A2 [PMID 2430951, 2477373, 2559024, 2838329, 8798450, 8833915 and 14 more]; ATP1A3 [PMID 2430951, 2477373, 2559024, 2838329, 8798450, 8833915 and 14 more]; ATP1A4 [PMID 2430951, 2477373, 2559024, 2838329, 8798450, 8833915 and 14 more]; ATP1B1 [PMID 2430951, 2477373, 2559024, 2838329, 8798450, 8833915 and 14 more]; ATP1B2 [PMID 2430951, 2477373, 2559024, 2838329, 8798450, 8833915 and 14 more]; ATP1B3 [PMID 2430951, 2477373, 2559024, 2838329, 8798450, 8833915 and 14 more]; ATP1B4 [PMID 8833915, 9159180, 10456317, 11027560, 11068039, 12675135]; CHAT [PMID 10861222, 11027560, 11068039, 12675135]; CLTRN [PMID 11027560, 11068039, 12675135, 15632147, 18195088, 18400692 and 2 more]; PHOSPHO1 [PMID 11027560, 11068039, 12675135, 15175005]; PLD2 [PMID 9395408, 9582313, 11027560, 11068039, 12675135]; PTDSS1 [PMID 11027560, 11068039, 12675135]; RRM1 [PMID 1324004, 2206910, 11027560, 11068039, 12675135, 12719981 and 5 more]; RRM2 [PMID 1324004, 2206910, 11027560, 11068039, 12675135, 12719981 and 5 more]; RRM2B [PMID 1324004, 2206910, 11027560, 11068039, 12675135, 12719981 and 5 more]; SLC10A2 [PMID 6469982, 7592981, 8132774, 9109432, 11027560, 11068039 and 3 more]; SLC12A1 [PMID 7629105, 8640224, 10617769, 11027560, 11068039, 12657561 and 2 more]; SLC12A3 [PMID 8528245, 8670281, 8812482, 11027560, 11068039, 12675135 and 1 more]; SLC13A1 [PMID 10811962, 11027560, 11068039, 11161786, 12675135]; SLC13A2 [PMID 8946005, 8967342, 11027560, 11068039, 12177002, 12445824 and 1 more]; SLC13A3 [PMID 10099705, 10794676, 11027560, 11068039, 12675135]; SLC13A4 [PMID 10535998, 11027560, 11068039, 12675135, 15607730]; SLC13A5 [PMID 8946005, 8967342, 11027560, 11068039, 12177002, 12445824 and 1 more].
SLC5A7 catalyses a step that follows the step catalysed by SLC17A1 [PMID 8815811, 11027560, 11068039, 12675135, 12750889, 12759754 and 1 more]; SLC17A2 [PMID 8815811, 11027560, 11068039, 12675135, 12750889, 12759754 and 1 more]; SLC17A3 [PMID 8815811, 11027560, 11068039, 12675135, 12750889, 12759754 and 1 more]; SLC17A4 [PMID 8815811, 11027560, 11068039, 12675135, 12750889, 12759754 and 1 more]; SLC1A1 [PMID 11027560, 11068039, 12675135, 14530974]; SLC1A2 [PMID 11027560, 11068039, 12675135, 14530974]; SLC1A4 [PMID 11027560, 11068039, 11824937, 12675135, 14502423, 14530974]; SLC1A5 [PMID 11027560, 11068039, 12675135, 14530974]; SLC1A6 [PMID 11027560, 11068039, 12675135, 14530974]; SLC1A7 [PMID 11027560, 11068039, 12675135, 14530974]; SLC20A1 [PMID 8815811, 11027560, 11068039, 12675135, 12750889, 12759754 and 1 more]; SLC22A2 [PMID 11027560, 11068039, 12675135, 12883891]; SLC22A5 [PMID 10747860, 10891391, 10930503, 11027560, 11068039, 11133652 and 4 more]; SLC23A1 [PMID 10471399, 10556483, 10556521, 10631088, 11027560, 11068039 and 5 more]; SLC24A2 [PMID 9478004, 10484410, 10662833, 11027560, 11068039, 11294880 and 3 more]; SLC24A3 [PMID 9478004, 10484410, 10662833, 11027560, 11068039, 11294880 and 3 more]; SLC25A20 [PMID 10823827, 11027560, 11068039, 12675135]; SLC27A2 [PMID 10479480, 11027560, 11068039, 12675135, 12856180, 15522816]; SLC27A3 [PMID 9878842, 11027560, 11068039, 12675135, 12856180, 15522816]; SLC27A4 [PMID 9878842, 11027560, 11068039, 12675135, 12856180, 15522816]; SLC27A5 [PMID 10479480, 11027560, 11068039, 12675135, 12856180, 15522816]; SLC28A2 [PMID 11027560, 11068039, 12675135, 12856181]; SLC28A3 [PMID 11027560, 11068039, 12675135, 12856181]; SLC34A2 [PMID 8815811, 11027560, 11068039, 12675135, 12750889, 12759754 and 1 more]; SLC34A3 [PMID 8815811, 11027560, 11068039, 12675135, 12750889, 12759754 and 1 more].
SLC5A7 catalyses a step that follows the step catalysed by SLC38A1 [PMID 1348489, 1376926, 7534987, 8954799, 10391915, 10747860 and 12 more]; SLC38A2 [PMID 1348489, 7534987, 8954799, 10747860, 10891391, 10930503 and 10 more]; SLC38A3 [PMID 10823827, 11027560, 11068039, 12675135, 12845534, 18195088]; SLC38A4 [PMID 1348489, 1376926, 7534987, 8954799, 10391915, 10747860 and 12 more]; SLC38A5 [PMID 10823827, 11027560, 11068039, 12675135, 12845534, 18195088]; SLC3A1 [PMID 11027560, 11068039, 12675135, 14770310]; SLC3A2 [PMID 1348489, 1376926, 7534987, 8954799, 10391915, 10891391 and 12 more]; SLC4A10 [PMID 10362779, 11027560, 11068039, 12675135, 14722772, 18319254 and 1 more]; SLC4A7 [PMID 9235899, 9651366, 10347222, 10362779, 10545938, 10978526 and 10 more]; SLC4A8 [PMID 10362779, 11027560, 11068039, 11133997, 12675135, 14722772 and 2 more]; SLC5A1 [PMID 1372904, 2490366, 7537337, 7789985, 8063771, 8559252 and 13 more]; SLC5A10 [PMID 1372904, 1415574, 7537337, 7789985, 8282810, 11027560 and 6 more]; SLC5A11 [PMID 1372904, 7537337, 7789985, 11027560, 11068039, 12039040 and 4 more]; SLC5A12 [PMID 1372904, 1415574, 7537337, 7789985, 8282810, 11027560 and 6 more]; SLC5A2 [PMID 1372904, 1415574, 7537337, 7789985, 8282810, 11027560 and 6 more]; SLC5A3 [PMID 1372904, 1415574, 2490366, 7537337, 7789985, 8063771 and 17 more]; SLC5A5 [PMID 1372904, 2490366, 7537337, 7789985, 8063771, 8559252 and 11 more]; SLC5A9 [PMID 1372904, 1415574, 7537337, 7789985, 8282810, 11027560 and 7 more]; SLC6A1 [PMID 11027560, 11068039, 12675135, 12719981]; SLC6A11 [PMID 11027560, 11068039, 12675135, 12719981]; SLC6A12 [PMID 11027560, 11068039, 12675135, 12719981]; SLC6A13 [PMID 11027560, 11068039, 12675135, 12719981]; SLC6A14 [PMID 1348489, 1376926, 7534987, 8954799, 10391915, 10747860 and 15 more]; SLC6A2 [PMID 11027560, 11068039, 12675135, 12719981]; SLC6A20 [PMID 11027560, 11068039, 12675135, 15632147, 18195088, 18400692 and 2 more].
SLC5A7 catalyses a step that follows the step catalysed by SLC6A3 [PMID 11027560, 11068039, 12675135, 12719981]; SLC6A4 [PMID 11027560, 11068039, 12675135, 12719981]; SLC6A5 [PMID 11027560, 11068039, 12675135, 12719981]; SLC6A6 [PMID 1324004, 2206910, 8010975, 11027560, 11068039, 12675135 and 5 more]; SLC6A7 [PMID 11027560, 11068039, 12675135, 12719981]; SLC6A8 [PMID 11027560, 11068039, 12675135, 12719981]; SLC7A1 [PMID 1348489, 1376926, 7534987, 8954799, 10391915, 10747860 and 12 more]; SLC7A2 [PMID 1348489, 1376926, 7534987, 8954799, 10391915, 10747860 and 12 more]; SLC7A3 [PMID 1348489, 1376926, 7534987, 8954799, 10391915, 10747860 and 12 more]; SLC7A5 [PMID 11027560, 11068039, 12675135, 14770309, 14770310]; SLC7A6 [PMID 11027560, 11068039, 11546643, 12675135, 14770309, 14770310 and 1 more]; SLC7A7 [PMID 11027560, 11068039, 11546643, 12675135, 14770310, 18195088]; SLC7A9 [PMID 11027560, 11068039, 12675135, 12811560]; SLC8A2 [PMID 2484986, 11027560, 11068039, 12406570, 12675135]; SLC9A1 [PMID 2536298, 2581505, 7631746, 7759094, 8199403, 8595899 and 6 more]; SLC9A2 [PMID 2536298, 2581505, 7631746, 7759094, 8199403, 8595899 and 6 more]; SLC9A3 [PMID 2536298, 2581505, 7631746, 7759094, 8199403, 8595899 and 6 more]; SLC9A4 [PMID 2536298, 2581505, 7631746, 7759094, 8199403, 8595899 and 6 more]; SLC9A7 [PMID 11027560, 11068039, 11279194, 12675135, 15522866]; SLC9A8 [PMID 11027560, 11068039, 11279194, 12675135, 15522866].
SLC5A7 catalyses a step that precedes the step catalysed by ATP1A1 [PMID 2430951, 2477373, 2559024, 2838329, 8798450, 8833915 and 13 more]; ATP1A2 [PMID 2430951, 2477373, 2559024, 2838329, 8798450, 8833915 and 13 more]; ATP1A3 [PMID 2430951, 2477373, 2559024, 2838329, 8798450, 8833915 and 13 more]; ATP1A4 [PMID 2430951, 2477373, 2559024, 2838329, 8798450, 8833915 and 13 more]; ATP1B1 [PMID 2430951, 2477373, 2559024, 2838329, 8798450, 8833915 and 13 more]; ATP1B2 [PMID 2430951, 2477373, 2559024, 2838329, 8798450, 8833915 and 13 more]; ATP1B3 [PMID 2430951, 2477373, 2559024, 2838329, 8798450, 8833915 and 13 more]; ATP1B4 [PMID 8833915, 9159180, 10456317, 11027560, 11068039, 12675135]; CHAT [PMID 1339386, 10861222, 11027560, 11068039, 12675135]; CHKA [PMID 11027560, 11068039, 12675135, 17007874, 19915674]; CHKB [PMID 11027560, 11068039, 12675135, 17007874, 19915674]; CLTRN [PMID 11027560, 11068039, 12675135, 15632147, 18195088, 18400692 and 2 more]; PTDSS1 [PMID 11027560, 11068039, 12675135]; RRM1 [PMID 1324004, 2206910, 11027560, 11068039, 12675135, 12719981 and 5 more]; RRM2 [PMID 1324004, 2206910, 11027560, 11068039, 12675135, 12719981 and 5 more]; RRM2B [PMID 1324004, 2206910, 11027560, 11068039, 12675135, 12719981 and 5 more]; SLC10A2 [PMID 6469982, 7592981, 8132774, 9109432, 11027560, 11068039 and 3 more]; SLC12A1 [PMID 7629105, 8640224, 10617769, 11027560, 11068039, 12657561 and 2 more]; SLC12A3 [PMID 8528245, 8670281, 8812482, 11027560, 11068039, 12675135 and 1 more]; SLC13A1 [PMID 10811962, 11027560, 11068039, 11161786, 12675135]; SLC13A2 [PMID 8946005, 8967342, 11027560, 11068039, 12177002, 12445824 and 1 more]; SLC13A3 [PMID 10099705, 10794676, 11027560, 11068039, 12675135]; SLC13A4 [PMID 10535998, 11027560, 11068039, 12675135, 15607730]; SLC13A5 [PMID 8946005, 8967342, 11027560, 11068039, 12177002, 12445824 and 1 more]; SLC17A1 [PMID 8815811, 11027560, 11068039, 12675135, 12750889, 12759754 and 1 more].
SLC5A7 catalyses a step that precedes the step catalysed by SLC17A2 [PMID 8815811, 11027560, 11068039, 12675135, 12750889, 12759754 and 1 more]; SLC17A3 [PMID 8815811, 11027560, 11068039, 12675135, 12750889, 12759754 and 2 more]; SLC17A4 [PMID 8815811, 11027560, 11068039, 12675135, 12750889, 12759754 and 1 more]; SLC1A1 [PMID 11027560, 11068039, 12675135, 14530974]; SLC1A2 [PMID 11027560, 11068039, 12675135, 14530974]; SLC1A4 [PMID 11027560, 11068039, 11824937, 12675135, 14502423, 14530974]; SLC1A5 [PMID 11027560, 11068039, 12675135, 14530974]; SLC1A6 [PMID 11027560, 11068039, 12675135, 14530974]; SLC1A7 [PMID 11027560, 11068039, 12675135, 14530974]; SLC20A1 [PMID 8815811, 11027560, 11068039, 12675135, 12750889, 12759754 and 1 more]; SLC22A2 [PMID 11027560, 11068039, 12675135, 12883891]; SLC22A5 [PMID 10747860, 10891391, 10930503, 11027560, 11068039, 11133652 and 4 more]; SLC23A1 [PMID 10471399, 10556483, 10556521, 10631088, 11027560, 11068039 and 5 more]; SLC24A2 [PMID 9478004, 10484410, 10662833, 11027560, 11068039, 11294880 and 3 more]; SLC24A3 [PMID 9478004, 10484410, 10662833, 11027560, 11068039, 11294880 and 3 more]; SLC25A20 [PMID 10823827, 11027560, 11068039, 12675135]; SLC27A2 [PMID 10479480, 11027560, 11068039, 12675135, 12856180, 15522816]; SLC27A3 [PMID 9878842, 11027560, 11068039, 12675135, 12856180, 15522816]; SLC27A4 [PMID 9878842, 11027560, 11068039, 12675135, 12856180, 15522816]; SLC27A5 [PMID 10479480, 11027560, 11068039, 12675135, 12856180, 15522816]; SLC28A2 [PMID 11027560, 11068039, 12675135, 12856181]; SLC28A3 [PMID 11027560, 11068039, 12675135, 12856181]; SLC34A2 [PMID 8815811, 11027560, 11068039, 12675135, 12750889, 12759754 and 1 more]; SLC34A3 [PMID 8815811, 11027560, 11068039, 12675135, 12750889, 12759754 and 1 more]; SLC38A1 [PMID 1348489, 1376926, 7534987, 8954799, 10391915, 10747860 and 12 more].
SLC5A7 catalyses a step that precedes the step catalysed by SLC38A2 [PMID 1348489, 7534987, 8954799, 10747860, 10891391, 10930503 and 10 more]; SLC38A3 [PMID 10823827, 11027560, 11068039, 12675135, 12845534, 18195088]; SLC38A4 [PMID 1348489, 1376926, 7534987, 8954799, 10391915, 10747860 and 12 more]; SLC38A5 [PMID 10823827, 11027560, 11068039, 12675135, 12845534, 18195088]; SLC3A1 [PMID 11027560, 11068039, 12675135, 14770310]; SLC3A2 [PMID 1348489, 1376926, 7534987, 8954799, 10391915, 10891391 and 12 more]; SLC4A10 [PMID 10362779, 11027560, 11068039, 12675135, 14722772, 18319254]; SLC4A7 [PMID 9235899, 9651366, 10347222, 10362779, 10545938, 10978526 and 9 more]; SLC4A8 [PMID 10362779, 11027560, 11068039, 11133997, 12675135, 14722772 and 1 more]; SLC5A1 [PMID 1372904, 2490366, 7537337, 7789985, 8063771, 8559252 and 13 more]; SLC5A10 [PMID 1372904, 1415574, 7537337, 7789985, 8282810, 11027560 and 6 more]; SLC5A11 [PMID 1372904, 7537337, 7789985, 11027560, 11068039, 12039040 and 4 more]; SLC5A12 [PMID 1372904, 1415574, 7537337, 7789985, 8282810, 11027560 and 6 more]; SLC5A2 [PMID 1372904, 1415574, 7537337, 7789985, 8282810, 11027560 and 6 more]; SLC5A3 [PMID 1372904, 1415574, 2490366, 7537337, 7789985, 8063771 and 17 more]; SLC5A5 [PMID 1372904, 2490366, 7537337, 7789985, 8063771, 8559252 and 11 more]; SLC5A9 [PMID 1372904, 1415574, 7537337, 7789985, 8282810, 11027560 and 7 more]; SLC6A1 [PMID 11027560, 11068039, 12675135, 12719981]; SLC6A11 [PMID 11027560, 11068039, 12675135, 12719981]; SLC6A12 [PMID 11027560, 11068039, 12675135, 12719981]; SLC6A13 [PMID 11027560, 11068039, 12675135, 12719981]; SLC6A14 [PMID 1348489, 1376926, 7534987, 8954799, 10391915, 10747860 and 15 more]; SLC6A2 [PMID 11027560, 11068039, 12675135, 12719981]; SLC6A20 [PMID 11027560, 11068039, 12675135, 15632147, 18195088, 18400692 and 2 more]; SLC6A3 [PMID 11027560, 11068039, 12675135, 12719981].
SLC5A7 catalyses a step that precedes the step catalysed by SLC6A4 [PMID 11027560, 11068039, 12675135, 12719981]; SLC6A5 [PMID 11027560, 11068039, 12675135, 12719981]; SLC6A6 [PMID 1324004, 2206910, 8010975, 11027560, 11068039, 12675135 and 5 more]; SLC6A7 [PMID 11027560, 11068039, 12675135, 12719981]; SLC6A8 [PMID 11027560, 11068039, 12675135, 12719981]; SLC7A1 [PMID 1348489, 1376926, 7534987, 8954799, 10391915, 10747860 and 12 more]; SLC7A2 [PMID 1348489, 1376926, 7534987, 8954799, 10391915, 10747860 and 12 more]; SLC7A3 [PMID 1348489, 1376926, 7534987, 8954799, 10391915, 10747860 and 12 more]; SLC7A5 [PMID 11027560, 11068039, 12675135, 14770309, 14770310]; SLC7A6 [PMID 11027560, 11068039, 11546643, 12675135, 14770309, 14770310 and 1 more]; SLC7A7 [PMID 11027560, 11068039, 11546643, 12675135, 14770310, 18195088]; SLC7A9 [PMID 11027560, 11068039, 12675135, 12811560]; SLC8A2 [PMID 2484986, 11027560, 11068039, 12406570, 12675135]; SLC9A1 [PMID 2536298, 2581505, 7631746, 7759094, 8199403, 8595899 and 6 more]; SLC9A2 [PMID 2536298, 2581505, 7631746, 7759094, 8199403, 8595899 and 6 more]; SLC9A3 [PMID 2536298, 2581505, 7631746, 7759094, 8199403, 8595899 and 6 more]; SLC9A4 [PMID 2536298, 2581505, 7631746, 7759094, 8199403, 8595899 and 6 more]; SLC9A7 [PMID 11027560, 11068039, 11279194, 11940519, 12675135, 15522866]; SLC9A8 [PMID 11027560, 11068039, 11279194, 12675135, 15522866].
SLC5A7 controls transport of the chemical Sodium [PMID 11027560, 11068039, 12675135]; choline [PMID 11027560, 11068039, 12675135].